ModelSEED biochemistry: EC 1.22.1

2 reactions.

rxn16362 | NADP+:L-tyrosine oxidoreductase (iodinating) | NADP + L-Tyrosine + I- <=> NADPH + 3-Iodo-L-tyrosine | EC 1.22.1.1; KEGG R09521; MetaCyc RXN-11330; Rhea 27453, 27454, 27455, 27456; also called 3-iodo-L-tyrosine deiodinase; DEHAL1; iodotyrosine dehalogenase 1
rxn16363 | NADP+:L-tyrosine oxidoreductase (iodinating) | NADP + I- + 3-Iodo-L-tyrosine <=> NADPH + L-Diiodotyrosine | EC 1.22.1.1; KEGG R09522; MetaCyc RXN-11331; Rhea 27457, 27458, 27459, 27460; also called 3,5-diiodo-L-tyrosine deiodinase; DEHAL1; iodotyrosine dehalogenase 1